[Ribosomal protein S12]-3-methylthioaspartate (cpd31326) in ModelSEED biochemistry

formula C6H7N2O4R2S, charge -1, mass 0.0; SMILES *NC(=O)[C@@H](NC(*)=O)C(SC)C(=O)[O-]

KEGG C20758

Formed in:
- 2 S-Adenosyl-L-methionine + Peptide L-aspartate + S-donor <=> S-Adenosyl-homocysteine + L-Methionine + 5'-Deoxyadenosine + [Ribosomal protein S12]-3-methylthioaspartate (rxn40398, EC 2.8.4.4)
- S-Adenosyl-L-methionine + [Ribosomal protein S12]-3-thioaspartate <=> S-Adenosyl-homocysteine + H+ + [Ribosomal protein S12]-3-methylthioaspartate (rxn40400)